Regulated entity: CPLANE1
Type: protein
Organism: Homo sapiens
Identifier: Q9H799
Protein name: Ciliogenesis and planar polarity effector 1

Curated causal relations that act on it:
1. CPLANE complex (complex: FUZ, WDPCP, INTU) up-regulates the activity of CPLANE1 by binding.
  Evidence (PMID 35740972; Homo sapiens): Some gene complexes, such as BBSome or CPLANE (ciliogenesis and planar polarity effector), have been linked to ciliogenesis. CPLANE complex is composed of INTU, FUZ and WDPCP, which bind to JBTS17 and RSG1 for cilia formation.